Reaction: NADH (MNXM10) + H(+) (MNXM1) + (S)-lactaldehyde (MNXM732880) = (S)-propane-1,2-diol (MNXM1255) + NAD(+) (MNXM8)
Mass and charge balanced.

The same reaction in each source database:
- BiGG: (S)-Propane-1,2-diol + Nicotinamide adenine dinucleotide = H+ + L-Lactaldehyde + Nicotinamide adenine dinucleotide - reduced
- KEGG: (S)-Propane-1,2-diol + NAD+ <=> (S)-Lactaldehyde + NADH + H+
- MetaCyc: (S)-propane-1,2-diol + NAD+ <=> (S)-lactaldehyde + NADH + H+
- Rhea: (S)-propane-1,2-diol + NAD(+) = (S)-lactaldehyde + NADH + H(+)
- ModelSEED: NAD + (S)-Propane-1,2-diol = NADH + H+ + L-Lactaldehyde
- VMH: Nicotinamide adenine dinucleotide + (S)-propane-1,2-diol => h + Nicotinamide adenine dinucleotide - reduced + (S)-lactaldehyde
- VMH: h + Nicotinamide adenine dinucleotide - reduced + (S)-lactaldehyde => Nicotinamide adenine dinucleotide + (S)-propane-1,2-diol

Names: Lacaldehyde reductase (S-propane-1,2-diol forming); (S)-propane-1,2-diol:NAD+ oxidoreductase; (S)-Propane-1,2-diol:NAD+ oxidoreductase; (R)[or (S)]-propane-1,2-diol:NAD+ oxidoreductase; L-lactaldehyde:propanediol oxidoreductase; R02258; lacaldehyde reductase (S-propane-1,2-diol forming); lactaldehyde reductase; propanediol:nicotinamide adenine dinucleotide (NAD) oxidoreductase
EC numbers: 1.1.1.77 (lactaldehyde reductase)
Source identifiers: BiGG LCARS, KEGG R02258, MetaCyc LACTALDREDUCT-RXN, Rhea 15933, ModelSEED rxn15317, VMH ALCD21_L, VMH LCARS
MetaNetX MNXR95714
